Interleukin 22 and its association with neurodegenerative disease activity
Interleukin 22 and its association with neurodegenerative disease activity. Wenjian Chen, et al. Front Pharmacol. 2022;13:958022. PMC9514046, F2

Overview of the production and action signaling pathways of IL-22. IL-22 is often, but not always, correlated with IL-17 expression. Subpopulations of CD4+ T cells, CD8+ T cells, innate T cells, and innate lymphoid cells are sources of IL-22, IL-22, and IL-17 or IL-17. The main cytokines driving IL-22 expression are IL-23, IL-6, and IL-1β. Certain cell types require IL-12, IL-18, IL-21, and TNF-α to produce IL-22. TGF-β inhibits IL-22 production in all T-cell subsets but induces IL-17 in these cells; IL-22 signals through its cognate receptor/JAK complex, resulting in downstream phosphorylation of STAT (homo- or heterodimer). Translocation of these STAT complexes to the nucleus drives transcription of genes involved in processes ranging from inflammation to angiogenesis and survival. The control of activity of this pathway involves different mechanisms including regulation of the phosphorylation state of JAK and STAT by phosphatases, or of the JAK kinase activity by SOCS (suppressor of cytokine signaling), for example.

Text mining of the figure suggests these Homo sapiens genes: CCR6, LIF, PDC, CCR4, CCR10, CXCR3, CD86, CD28
